SORD (Homo sapiens): relations recorded in HumanCyc
Pathway Commons derived these pairs by rule from the database's reactions. Any PMIDs belong to those reactions, and may not test the pair.

SORD catalyses a step that follows the step catalysed by DCXR [PMID 2691249, 3365415, 4392213, 8487505, 8722620, 11882650 and 3 more].
SORD catalyses a step that precedes the step catalysed by XYLB [PMID 2691249, 3365415, 8487505, 12962626, 23179721].
SORD controls consumption of L-iditol; xylitol [PMID 2691249, 3365415, 8487505, 12962626].
SORD controls production of D-xylulose [PMID 2691249, 3365415, 8487505, 12962626]; keto-L-sorbose.